Complex: PMCA4-alpha-1-syntrophin-NOS-1 complex
Organism: Mus musculus
Source: CORUM 5.0

Subunits:
1. Atp2b4
2. Nos1
3. Snta1